Curated chemical-gene interactions, Comparative Toxicogenomics Database
Organism: Gobiocypris rarus

The compound results in decreased expression of mRNA:
- AR, ER (PMID 20398951)

Compound: Dichlorodiphenyl Dichloroethylene (MeSH D003633)
